Inflammasome Signaling: A Novel Paradigm of Hub Platform in Innate Immunity for Cancer Immunology and Immunotherapy
Inflammasome Signaling: A Novel Paradigm of Hub Platform in Innate Immunity for Cancer Immunology and Immunotherapy. Ying Li, et al. Front Immunol. 2021;12:710110. PMC8374049, F2

Canonical inflammasome signaling in cancer immunology. (A) GSDMC-dependent inflammasome signaling and pyroptosis pathway. (B) Granzyme A/B-mediated cytotoxic lymphocyte killing mechanism and GSDMB/GSDMD/GSDME induce tumor cell pyroptosis. (C) GSDMs-mediated inflammasome activation and pyroptosis regulate antitumor immunity.

Text mining of the figure suggests these Homo sapiens genes: GSDMC, GSDMD, GSDME, GSDMB, TH
Text mining of the figure suggests these Mus musculus genes: Gsdmc, Gsdmd, Gsdme, Th
